# C1b-C4a:N1b+*-*+O4a:C1b-C1b
KEGG reaction class RC00225 (atom-type changes at the reaction centre, the different atoms and the matched atoms)

## Substrate-product pairs
* Succinate semialdehyde / 4-Methylaminobutyrate
* N6-(L-1,3-Dicarboxypropyl)-L-lysine / L-2-Aminoadipate 6-semialdehyde
* Chloroacetaldehyde / Ifosfamide
* 4-Oxo-1-(3-pyridyl)-1-butanone / Pseudooxynicotine
* L-Arginine / L-Glutamate 5-semialdehyde
* N8-Acetylspermidine / N4-Acetylaminobutanal
* Spermidine / 3-Aminopropanal
* L-Aspartate 4-semialdehyde / Carboxyspermidine
* L-Aspartate 4-semialdehyde / Carboxynorspermidine
* N1-Acetylspermine / 3-Acetamidopropanal
* Spermine / 3-Aminopropanal
* Spermidine / 4-Aminobutyraldehyde
* Demethylcitalopram / Citalopram aldehyde
* N1-Acetylspermidine / 3-Acetamidopropanal

## Reactions
* 4-Methylaminobutyrate + Oxygen + H2O <=> Succinate semialdehyde + Methylamine + Hydrogen peroxide (R10101)
* N6-(L-1,3-Dicarboxypropyl)-L-lysine + NADP+ + H2O <=> L-Glutamate + L-2-Aminoadipate 6-semialdehyde + NADPH + H+ (R02315)
* Ifosfamide <=> 2-Dechloroethylifosfamide + Chloroacetaldehyde (R08287)
* Pseudooxynicotine + H2O + 2 Ferricytochrome c <=> 4-Oxo-1-(3-pyridyl)-1-butanone + Methylamine + 2 Ferrocytochrome c + 2 H+ (R10103)
* L-Arginine + 2-Oxoglutarate + Oxygen <=> L-Glutamate 5-semialdehyde + Guanidine + Succinate + CO2 (R09785)
* N8-Acetylspermidine + Oxygen + H2O <=> 1,3-Diaminopropane + N4-Acetylaminobutanal + Hydrogen peroxide (R09075)
* Spermidine + Oxygen + H2O <=> Putrescine + 3-Aminopropanal + Hydrogen peroxide (R09077)
* Putrescine + L-Aspartate 4-semialdehyde + NADPH + H+ <=> Carboxyspermidine + H2O + NADP+ (R09079)
* N6-(L-1,3-Dicarboxypropyl)-L-lysine + H2O + Oxygen <=> L-2-Aminoadipate 6-semialdehyde + L-Glutamate + Hydrogen peroxide (R09495)
* 1,3-Diaminopropane + L-Aspartate 4-semialdehyde + NADPH + H+ <=> Carboxynorspermidine + H2O + NADP+ (R09080)
* N1-Acetylspermine + Oxygen + H2O <=> Spermidine + 3-Acetamidopropanal + Hydrogen peroxide (R03899)
* Spermine + Oxygen + H2O <=> Spermidine + 3-Aminopropanal + Hydrogen peroxide (R09076)
* Spermidine + Oxygen + H2O <=> 1,3-Diaminopropane + 4-Aminobutyraldehyde + Hydrogen peroxide (R01914)
* Demethylcitalopram + Oxygen + H2O <=> Citalopram aldehyde + Methylamine + Hydrogen peroxide (R08347)
* N1-Acetylspermidine + Oxygen + H2O <=> Putrescine + 3-Acetamidopropanal + Hydrogen peroxide (R09074)
* N6-(L-1,3-Dicarboxypropyl)-L-lysine + NAD+ + H2O <=> L-Glutamate + L-2-Aminoadipate 6-semialdehyde + NADH + H+ (R02313)
* Spermidine + Acceptor + H2O <=> 1,3-Diaminopropane + 4-Aminobutyraldehyde + Reduced acceptor (R01915)

## Pathways
* Lysine biosynthesis (rn00300)
* Lysine degradation (rn00310)
* Arginine and proline metabolism (rn00330)
* beta-Alanine metabolism (rn00410)
* Nicotinate and nicotinamide metabolism (rn00760)
* Pantothenate and CoA biosynthesis (rn00770)
* Drug metabolism - cytochrome P450 (rn00982)
* Metabolic pathways (rn01100)
* Biosynthesis of secondary metabolites (rn01110)
* Microbial metabolism in diverse environments (rn01120)
* Biosynthesis of amino acids (rn01230)
* Biosynthesis of cofactors (rn01240)

## Orthologs
* monoamine oxidase [EC:1.4.3.4] (K00274)
* saccharopine dehydrogenase (NADP+, L-glutamate forming) [EC:1.5.1.10] (K00293)
* N1-acetylpolyamine oxidase [EC:1.5.3.13] (K00308)
* spermidine dehydrogenase [EC:1.5.99.6] (K00316)
* spermine oxidase [EC:1.5.3.16 1.5.3.-] (K12259)
* polyamine oxidase [EC:1.5.3.14 1.5.3.16 1.5.3.-] (K13366)
* polyamine oxidase [EC:1.5.3.17] (K13367)
* carboxynorspermidine synthase [EC:1.5.1.43] (K13746)
* alpha-aminoadipic semialdehyde synthase [EC:1.5.1.8 1.5.1.9] (K14157)
* cytochrome P450 family 3 subfamily A4 [EC:1.14.13.32 1.14.14.55 1.14.14.56 1.14.14.57 1.14.14.73 1.14.14.-] (K17689)
* cytochrome P450 family 3 subfamily A5 [EC:1.14.14.1] (K17690)
* cytochrome P450 family 2 subfamily B6 [EC:1.14.14.-] (K17709)
* polyamine oxidase [EC:1.5.3.17 1.5.3.-] (K17839)
* 4-methylaminobutanoate oxidase (methylamine-forming) [EC:1.5.3.21] (K20155)
* pseudooxynicotine dehydrogenase [EC:1.4.2.3] (K20158)
* spermidine synthase / saccharopine dehydrogenase (NADP+, L-glutamate-forming) [EC:2.5.1.16 1.5.1.10] (K24034)
